Organism: Escherichia coli K-12 MG1655
EC: 2.7.6.5
General function: Involved in amino acid binding
Specific function: In eubacteria ppGpp (guanosine 3'-diphosphate 5-' diphosphate) is a mediator of the stringent response that coordinates a variety of cellular activities in response to changes in nutritional abundance. This enzyme catalyzes the formation of pppGpp which is then hydrolyzed to form ppGpp

Metabolites
Adenosine monophosphate; Adenosine triphosphate; Guanosine 3',5'-bis(diphosphate); Guanosine 3'-diphosphate 5'-triphosphate; Guanosine diphosphate; Guanosine triphosphate; Hydrogen ion

Gene Ontology
Function: amino acid binding; binding; carboxylic acid binding
Process: cellular nitrogen compound metabolic process; guanosine metabolic process; guanosine tetraphosphate metabolic process; metabolic process; nitrogen compound metabolic process; nucleobase, nucleoside and nucleotide metabolic process; nucleobase, nucleoside, nucleotide and nucleic acid metabolic process; nucleoside metabolic process; purine ribonucleoside metabolic process; ribonucleoside metabolic process

References
PMID 9278503, PMID 19460094, PMID 16738553, PMID 2844820

Protein: GTP pyrophosphokinase (relA, b2784, UniProt P0AG20); also called (p)ppGpp synthase, ATP:GTP 3'-pyrophosphotransferase, ppGpp synthase I